Glyburide
KEGG compound C07022
Also called: Glibenclamide

Properties
  Formula: C23H28ClN3O5S
  Exact mass: 493.1438
  Mol weight: 494.00

Comment
  Same as: D00336

Cross-references
  CAS: 10238-21-8
  PubChem: 9234
  PDB-CCD: GBM[PDBj]
  NIKKAJI: J3.430D
